Protein BMH1 (BMH1, YER177W, UniProt P29311)

Organism: Saccharomyces cerevisiae S288C
General function: signal transduction involved in filamentous growth
Specific function: Involved in growth regulation.

Pathways
Stress-activated signalling pathways: starvation test 1 (PW003483)

Gene Ontology
Function: signal transduction involved in filamentous growth; DNA replication origin binding; RNA polymerase II activating transcription factor binding; negative regulation of transcription from RNA polymerase II promoter; phosphoserine binding; aggresome assembly; ascospore formation; DNA damage checkpoint; fungal-type cell wall chitin biosynthetic process; glycogen metabolic process; mitotic spindle orientation checkpoint; negative regulation of apoptotic process; negative regulation of ubiquitin-protein ligase activity involved in mitotic cell cycle; nucleus; Ras protein signal transduction; cytoplasm; pseudohyphal growth